Pathway: GMP biosynthesis
Organism: Pseudomonas aeruginosa (strain UCBPP-PA14)

Class: Purine metabolism

Sub-pathway: GMP from XMP (L-Gln route)
Step 1 of 1: GMP synthase [glutamine-hydrolyzing], gene guaA (PA14_15340), UniProt Q02RS2, EC 6.3.5.2
  XMP + L-glutamine + ATP + H2O = GMP + L-glutamate + AMP + diphosphate + 2 H(+) [RHEA:11680]
  Function: Catalyzes the synthesis of GMP from XMP.
  Evidence for the pathway: by sequence model
